Curated chemical-gene interactions, Comparative Toxicogenomics Database
Organism: Homo sapiens

The compound results in decreased activity of protein:
- CA1, CA2, CA4, CA5A, CA9 (PMID 15664814)
- CAT, GSR (PMID 21569832)

Compound: chloric acid (MeSH C022842)
